Organism: Homo sapiens

Ligands in cell-cell communication lists:
- GZMA (Granzyme A): listed by CellChatDB (via LIANA), CellChatDB v2, LIANA consensus, OmniPath ligrecextra; PARs signalling; secreted signaling; KEGG: hsa04080; stimulation
- PLG (Plasminogen): listed by CellChatDB (via LIANA), CellChatDB v2, LIANA consensus, OmniPath ligrecextra; PARs signalling; secreted signaling; KEGG: hsa04080; stimulation
- PRSS1 (Serine protease 1): listed by CellChatDB (via LIANA), CellChatDB v2, LIANA consensus, OmniPath ligrecextra; PARs signalling; secreted signaling; KEGG: hsa04080; stimulation
- PRSS2 (Trypsin-2): listed by CellChatDB (via LIANA), CellChatDB v2, LIANA consensus, OmniPath ligrecextra; PARs signalling; secreted signaling; KEGG: hsa04080; stimulation
- PRSS3 (Trypsin-3): listed by CellChatDB (via LIANA), CellChatDB v2, LIANA consensus, OmniPath ligrecextra; PARs signalling; secreted signaling; KEGG: hsa04080; stimulation
- CTSG (Cathepsin G): listed by CellChatDB (via LIANA), CellChatDB v2, OmniPath ligrecextra; PARs signalling; secreted signaling; KEGG: hsa04080; stimulation
- F2 (Prothrombin): listed by CellChatDB (via LIANA), CellChatDB v2, OmniPath ligrecextra; PARs signalling; secreted signaling; KEGG: hsa04080; stimulation
- LRRC4 (Leucine-rich repeat-containing protein 4): listed by Cellinker (via LIANA)

Receptor: PARD3
Protein name: Partitioning defective 3 homolog